Reaction: H2O + Man-beta(1-4)Man-beta(1-4)Man-beta(1-4)Man-beta(1-4)Man <-> Man-beta(1-4)Man + Man-beta(1-4)Man-beta(1-4)Man (SABIO-RK)
MetaNetX Reaction: MNXR131671

Hordeum vulgare: mannan endo-1,4-beta-mannosidase (EC 3.2.1.78), Q2I011. Source: Hydrolysis of (1,4)-beta-D-mannans in barley (Hordeum vulgare L.) is mediated by the concerted action of (1,4)-beta-D-mannan endohydrolase and beta-D-mannosidase (PMID 16771710).
  - H2O + Man-beta(1-4)Man-beta(1-4)Man-beta(1-4)Man-beta(1-4)Man => Man-beta(1-4)Man-beta(1-4)Man + Man-beta(1-4)Man; tissue seedling; pH 4.75, 30 °C; kcat 3.9 ± 0.2 s^-1, kcat/Km(Man-beta(1-4)Man-beta(1-4)Man-beta(1-4)Man-beta(1-4)Man) 700 ± 40 M^-1 s^-1, Km(Man-beta(1-4)Man-beta(1-4)Man-beta(1-4)Man-beta(1-4)Man) 0.0053 ± 0.0002 M, concentration(unknown compound) 2e-09 to 4e-09 M